MNXR133109: alpha-glucan, water dikinase

Reaction: Phospho-amylopectin + AMP + phosphate = ATP + Amylopectin + H2O
Not balanced or not checked.
EC numbers: 2.7.9.4 (alpha-glucan, water dikinase)

The same reaction in each source database:
- SABIO-RK 6993: ATP + H2O + Amylopectin = Phosphate + AMP + Phospho-amylopectin
